Relations of Homo sapiens WDFY2 in Comparative Toxicogenomics Database, through Pathway Commons

WDFY2 is affected by (-)-epigallocatechin 3-gallate [PMID 22079256]; 4,4'-sulfonyldiphenol [PMID 31601247]; Aflatoxin B2 alpha [PMID 30157460]; Arsenic [PMID 25304211]; Arsenic Trioxide [PMID 20458559]; Delta(9)-tetrahydrocannabinol [PMID 29691375]; N-methyl-4-phenylpyridinium [PMID 24810058]; Resveratrol [PMID 23557933]; acrolein [PMID 32699268]; aflatoxin B1 [PMID 27153756]; alpha-pinene [PMID 32699268]; aristolochic acid A [PMID 33212167]; benzo[a]pyrene [PMID 27901495, 30157460]; bisphenol A [PMID 31601247]; calcitriol [PMID 21592394]; cyclosporin A [PMID 25562108]; diazinon [PMID 22964155]; hydrogen peroxide [PMID 18951874]; leflunomide [PMID 28988120]; methylparaben [PMID 31745603]; ozone [PMID 32699268]; paracetamol [PMID 26690555, 33387578]; potassium chromate [PMID 22079256]; sodium arsenite [PMID 28589171]; sunitinib [PMID 31533062].
WDFY2 is affected by testosterone [PMID 21592394]; volatile organic compound [PMID 32699268].